EC 4.1.1.30: pantothenoylcysteine decarboxylase (BRENDA)
Reaction: N-[(R)-pantothenoyl]-L-cysteine = pantetheine + CO2
Class: Lyases > Carbon-carbon lyases > Carboxy-lyases
Synonyms: decarboxylase, pantothenoylcysteine, pantothenylcysteine decarboxylase
KEGG pathways: Pantothenate and CoA biosynthesis

Hoagland, M.B.; Novelli, G.D. Biosynthesis of coenzyme A from phosphopantetheine from pantothenate (1954), J. Biol. Chem., 207, 767-773.
Organisms: Rattus norvegicus
Natural substrates and products: N-[(R)-pantothenoyl]-L-cysteine -> pantetheine + CO2
Source tissue: liver

Brown, G.M. Pantothenylcysteine, a precursor of pantetheine in Lactobacillus helveticus (1957), J. Biol. Chem., 226, 651-661.
Organisms: Lactobacillus delbrueckii subsp. bulgaricus, Lactobacillus helveticus, no activity in Lactobacillus acidophilus, no activity in Lactobacillus arabinosus, no activity in Lactobacillus casei, no activity in Lactobacillus delbrueckii
Natural substrates and products: N-[(R)-pantothenoyl]-L-cysteine -> pantetheine + CO2 [Lactobacillus delbrueckii subsp. bulgaricus, Lactobacillus helveticus]
Cofactors: no requirement [Lactobacillus delbrueckii subsp. bulgaricus, Lactobacillus helveticus]
Inhibitors (-): MgCl2 (inactivates) [Lactobacillus delbrueckii subsp. bulgaricus, Lactobacillus helveticus]; protamine (inactivates) [Lactobacillus delbrueckii subsp. bulgaricus, Lactobacillus helveticus]
Localisation: particle-bound [Lactobacillus delbrueckii subsp. bulgaricus, Lactobacillus helveticus]
pH optimum: 5.5-7.5 (no sharply defined optimal value) [Lactobacillus delbrueckii subsp. bulgaricus, Lactobacillus helveticus]
pH range: 5.5-7.5 (rapid loss of activity below pH 5.5 and above pH 7.5, cell extract) [Lactobacillus delbrueckii subsp. bulgaricus, Lactobacillus helveticus]
Thermal stability: 38 °C (soluble preparations stable up to 38°C for 3 h) [Lactobacillus delbrueckii subsp. bulgaricus, Lactobacillus helveticus]; 60 °C (rapid loss of activity after 30 min) [Lactobacillus delbrueckii subsp. bulgaricus, Lactobacillus helveticus]
Stability: dialysed at 4°C, pH 5.5-7.5, without loss in activity, cell extract [Lactobacillus delbrueckii subsp. bulgaricus, Lactobacillus helveticus]; MgCl2 and protamine inactivate [Lactobacillus delbrueckii subsp. bulgaricus, Lactobacillus helveticus]; no loss in activity after dialysis against Versene [Lactobacillus delbrueckii subsp. bulgaricus, Lactobacillus helveticus]
Storage: no loss in activity at 4°C or -20°C, pH 7.0, crude extract, 10-20 mg protein/ml [Lactobacillus delbrueckii subsp. bulgaricus, Lactobacillus helveticus]

Brown, G.M.; Snell, E.E. N-Pantothenylcysteine as a precursor for pantetheine and coenzyme A (1953), J. Am. Chem. Soc., 75, 2782-2783.
Organisms: Gluconobacter oxydans
Natural substrates and products: N-[(R)-pantothenoyl]-L-cysteine -> pantetheine + CO2